Mal-EIIBC-phosphate (cpd16157) in ModelSEED biochemistry

Formed in:
- BglP-EIIA-phosphate + Mal-EIIBC <=> BglP-EIIA + Mal-EIIBC-phosphate (rxn11074)
- Mal-EIIBC + PtsG-EIIA-phosphate <=> Mal-EIIBC-phosphate + PtsG-EIIA (rxn11169)
- Mal-EIIBC + YpqE-EIIA-phosphate <=> Mal-EIIBC-phosphate + YpqE-EIIA (rxn11193)
Consumed in:
- L-Malate [inside] + Mal-EIIBC-phosphate [outside] <=> maltose-6-phosphate [outside] + Mal-EIIBC [outside] (rxn11136)